NKX2-6: pathway-derived functional interactions
Reactome functional interaction network. Organism: Homo sapiens.

NKX2-6 is acted on by [expression control] CTBP2, SUZ12, TCF12.